Possible Homo sapiens genes, matched automatically to the figure's text: NOTCH4, NOTCH1, NOTCH3, NOTCH2

Caption: Notch signaling pathway and inhibitors. The Notch signaling pathway has been implicated in cholangiocarcinoma (CCA) carcino-genesis. Enhanced expression of NICD occurs in CCA. Several inhibitors of the Notch pathway are currently in development. These include inhibitors of γ-secretase, a key enzyme in the Notch pathway, as well as monoclonal antibodies (mABs) targeting the Notch receptors and ligands.
Paper: Cholangiocarcinoma: Molecular Pathways and Therapeutic Opportunities. Sumera Rizvi, et al. Semin Liver Dis. ;34(4):456-464. PMC4294543, Fig. 3
Pathway figure: Notch signaling pathway and inhibitors
